trans-2,4-C18-CoA (cpd16867) in ModelSEED biochemistry

Formed in:
- trans-3,5-C18-CoA <=> trans-2,4-C18-CoA (rxn12890)
Consumed in:
- NADPH + H+ + trans-2,4-C18-CoA <=> NADP + trans-2-C18-CoA (rxn13091)